caryophyllene oxide
Mus musculus, Comparative Toxicogenomics Database, MeSH C515179

Interactions in context:
- caryophyllene oxide inhibits the reaction [Ovalbumin results in increased expression of IFNG mRNA] (PMID 28344896)
- caryophyllene oxide inhibits the reaction [Ovalbumin results in increased expression of IFNG protein] (PMID 28344896)
- caryophyllene oxide inhibits the reaction [Ovalbumin results in increased expression of IL12RB2 mRNA] (PMID 28344896)
- caryophyllene oxide inhibits the reaction [Ovalbumin results in increased expression of IL4 protein] (PMID 28344896)
- caryophyllene oxide inhibits the reaction [Ovalbumin results in increased expression of TBX21 mRNA] (PMID 28344896)

Effects on cell and tissue processes:
- caryophyllene oxide results in decreased positive regulation of T-helper 1 cell cytokine production, in Spleen, CD4-Positive T-Lymphocytes, Cells, Cultured (PMID 28344896)
- caryophyllene oxide results in decreased T cell differentiation involved in immune response, in Spleen, CD4-Positive T-Lymphocytes, Cells, Cultured (PMID 28344896)
